Automatic matches of the figure's words to Homo sapiens gene names (unchecked): AKT2, AKT1, PIK3CG, IGF1, PIK3CD, PIK3CA, AKT3, PIK3R3, PIK3R6, GSK3B, IRS1, PIK3CB, IRS2, PIK3R5, PIK3R4, IRS4

Caption: Oxidative conditions and the PI3K/Akt pathway of insulin signaling. The large number of cysteinyl moieties in the IR and IRS renders them susceptible to oxidation (and activation) by H2O2; Akt is also redox sensitive. In NIH/3T3 cell lines, Akt translocation to the mitochondria is associated with a second phosphorylation, which is dependent on the mitochondrial [H2O2]ss (); in neuroblastoma cells, the translocation of Akt to mitochondria resulted in the phosphorylation of a mitochondrial constitutive form of GSK3β and of ATPase (). IGF-1, insulin-like growth factor-1; IRS, insulin receptor substrate.
Paper: Mitochondrial Energy Metabolism and Redox Signaling in Brain Aging and Neurodegeneration. Fei Yin, et al. Antioxid Redox Signal. 2014 Jan 10;20(2):353-371. PMC3887431, F4
Pathway figure: Mitochondrial Energy Metabolism and Redox Signaling in Brain Aging and Neurodegeneration
